PLAGL1 (PLAG1 like zinc finger 1)
Homo sapiens, TRRUST v2

Content: regulatory links found by sentence-based text mining and checked by hand

Activated targets (1):
- ABCC6 (ATP binding cassette subfamily C member 6): PMID 18850323

Repressed targets (1):
- SDHB (succinate dehydrogenase complex iron sulfur subunit B): PMID 19423711
